Curated chemical-gene interactions, Comparative Toxicogenomics Database
Organism: Homo sapiens

The compound binds to protein:
- IGF1R (PMID 34338272)

Effects on cell and tissue processes:
- the compound inhibits the reaction [Catechin results in increased apoptotic process], in Stomach, Cell Line, Tumor (PMID 39009138)
- the compound results in decreased apoptotic process, in Stomach, Cell Line, Tumor (PMID 39009138)

Compound: cynarine (MeSH C100257)
